Kinase: Mapk3 (mitogen-activated protein kinase 3)
Species: Bos taurus
Database: PhosphoSitePlus kinase-substrate dataset
Notation: residue and position, then seven residues on each side, with modifiable residues in lower case

Substrates (1):
- MBP (myelin basic protein): T97 KNIVtPRtPPPSQGK in Myelin_MBP (in vitro, mouse kinase)
